Reaction: S-adenosyl-L-homocysteine + 5'-deoxyadenosine + 2 FMN + Fe(2+) + L-methionine + anaerobilin = 2 FMNH2 + 2 S-adenosyl-L-methionine + 4 H(+) + heme b
Mass and charge balanced.
Compounds:
- S-adenosyl-L-homocysteine (MNXM1102167; chebi:57856), C14H20N6O5S, charge 0, SMILES NC1=NC=NC2=C1N=CN2[C@@H]1O[C@H](CSCC[C@H]([NH3+])C(=O)[O-])[C@@H](O)[C@H]1O
- 5'-deoxyadenosine (MNXM1103313; chebi:17319), C10H13N5O3, charge 0, SMILES C[C@H]1O[C@@H](N2C=NC3=C2N=CN=C3N)[C@H](O)[C@@H]1O
- FMN (MNXM1364147; chebi:17621), C17H21N4O9P, charge 0, SMILES CC1=C(C)C=C2C(=C1)N=C1C(=O)NC(=O)N=C1N2C[C@H](O)[C@H](O)[C@H](O)COP(=O)(O)O
- Fe(2+) (MNXM1370983; chebi:29033), Fe, charge 2, SMILES [Fe+2]
- L-methionine (MNXM738804; chebi:57844), C5H11NO2S, charge 0, SMILES CSCC[C@H]([NH3+])C(=O)[O-]
- anaerobilin (MNXM818350; metacycM:CPD-19710), C35H36N4O4, charge -2, SMILES C=CC1=CNC(/C=C2/N/C(=C/C3=C(CCC(=O)[O-])C(C)=C(/C=C4/N=C(C=C)C(C)=C4C=C)N3)C(CCC(=O)[O-])=C2C)=C1C
- FMNH2 (MNXM1107623; chebi:57618), C17H21N4O9P, charge -2, SMILES CC1=C(C)C=C2C(=C1)NC1=C(NC(=O)NC1=O)N2C[C@H](O)[C@H](O)[C@H](O)COP(=O)([O-])[O-]
- S-adenosyl-L-methionine (MNXM1363767; chebi:59789), C15H23N6O5S, charge 1, SMILES C[S+](CC[C@H]([NH3+])C(=O)[O-])C[C@H]1O[C@@H](N2C=NC3=C2N=CN=C3N)[C@H](O)[C@@H]1O
- H(+) (MNXM1; mnx:PROTON), H, charge 1, SMILES [H+]
- heme b (MNXM249; chebi:60344), C34H30FeN4O4, charge -2, SMILES C=CC1=C(C)C2=CC3=C(C=C)C(C)=C4C=C5C(C)=C(CCC(=O)[O-])C6=[N+]5[Fe-2]5(N7C(=CC1=[N+]25)C(C)=C(CCC(=O)[O-])C7=C6)N43

The same reaction in each source database:
- MetaCyc: 2 S-adenosyl-L-methionine + protoheme + 2 a reduced flavodoxin => anaerobilin + L-methionine + 5'-deoxyadenosine + S-adenosyl-L-homocysteine + Fe2+ + 2 an oxidized flavodoxin

Names: anaerobilin synthase
EC numbers: 2.1.1.342 (anaerobilin synthase)
Source identifiers: MetaCyc RXN-18337
MetaNetX MNXR163900
